Organism: Homo sapiens
Source: UniProt location, location

Members (38):
1. AURKA, AVIL, CAMKK2, CCDC120, CDK5R1, CIB1, CLSTN1, DBNL, DCX, DNAAF4, EXOC3, FLRT1, FMR1, FRMD7, GPM6A, GRP, HAP1, KIF1A, MAP7D2, NEU4, NMB, NRSN1, PI4K2A, PLPPR1, PNLIPRP2, PRKN, PSEN1, PTPRS, RAB21, RNF112, SBF1, SCN9A, SLC6A3, SLC6A4, SMN1, STX4, TIAM2, UNC5A

Category: Neuron projection